MNXR99576: Ferrioxamine Fe III reduction and offloading

Reaction: 2 Fe(2+) + 2 Ferrioxamine-G + riboflavin = 2 Ferrioxamine-G-fe + 4a,5-dihydroriboflavin
Not balanced or not checked.

The same reaction in each source database:
- BiGG FEROXGFER3 (Ferrioxamine Fe III reduction and offloading): 2 Fe2+ mitochondria + 2 H+ + Riboflavin C17H20N4O6 + 2 Ferrioxamine-G = Reduced riboflavin + 2 Ferrioxamine-G-fe
